Smad3 linker phosphorylation negatively regulates transforming growth factor‐B (TGF‐B)/Smad3 signaling
Phosphorylation status at Smad3 linker region modulates transforming growth factor‐β‐induced epithelial‐mesenchymal transition and cancer progression. Akira Ooshima, et al. Cancer Sci. 2019 Feb;110(2):481-488. PMC6361575, F3

Smad3 linker phosphorylation negatively regulates transforming growth factor‐β (TGF‐β)/Smad3 signaling. Blockade of Smad3 linker phosphorylation (shown as ××××) by Smad3 mutant at linker phosphorylation sites (EPSM) markedly intensifies TGF‐β‐induced epithelial‐mesenchymal transition (EMT) as well as Smad3 transcriptional activation, indicating that Smad3 linker phosphorylation suppresses TGF‐β responses (shown by a hammer‐headed line under the word Linker). Although the Smad3 pathway plays a principal role in TGF‐β‐induced EMT, cooperation of the non‐Smad3 signaling pathways is indispensable for target gene expression. Transcriptional cofactors that form complexes with Smad3 are activated through Wnt/glycogen synthase kinase‐3β (GSK‐3β), Ras/ERK, p38, JNK, and PI3K/Akt pathways. EMT‐promoting transcriptional cofactors include Snail, Zeb, Twist, β‐catenin, AP‐1, Foxc2, TCF, and SP1. They are required for suppression of epithelial markers, such as E‐cadherin and upregulation of mesenchymal markers, such as vimentin (not shown). Arrow‐ and hammer‐headed lines represent activation and inhibition, respectively, in signaling pathways. Upward arrow‐headed line (red) indicates augmentation of TGF‐induced EMT, metastasis, and invasion by mutation of Smad3 linker phosphorylation sites; CDK, cyclin‐dependent kinase; EGF, epidermal growth factor; FGF, fibroblast growth factor; HGF, hepatocyte growth factor; IGF, insulin‐like growth factor; PDGF, platelet‐derived growth factor

Possible Homo sapiens genes, matched automatically to the figure's text: EGF, HGF, GSK3B, SMAD3, SMAD4, CTNNB1, LEF1, SP1, FOXC2
Possible Mus musculus genes, matched automatically to the figure's text: Egf, Hgf, ras, Smad3, Smad4, Ctnnb1, Lef1, Sp1, Foxc2
